# CSNK1G1
Organism: Homo sapiens
Modification: phosphorylation
Protein name: Casein kinase I isoform gamma-1

Substrates and sites (the sources may list a subunit or partner of the modifying enzyme):
1. APC: Ser1279 [KEA; PMID 11487578]; Ser1392 [KEA; PMID 11487578]; Ser1504 [HPRD, PhosphoSite]; Ser1505 [HPRD, PhosphoSite]; Ser1507 [HPRD, PhosphoSite]; Ser1510 [HPRD, PhosphoSite]
2. BID: Thr59 [KEA; PMID 11583622]; Ser64 [KEA; PMID 11583622]; Thr105 [KEA; PMID 11583622]; Ser110 [KEA; PMID 11583622]
3. CDK5: Ser159 [KEA; PMID 10500146]
4. CSNK1E: Ser323 [KEA; PMID 10542239]; Thr325 [KEA; PMID 10542239]; Thr334 [KEA; PMID 10542239]; Thr337 [KEA; PMID 10542239]; Ser368 [KEA; PMID 10542239]; Ser405 [KEA; PMID 10542239]; Thr407 [KEA; PMID 10542239]; Ser408 [KEA; PMID 10542239]
5. CTNNB1: Ser45 [KEA; PMID 11818547, 11955436, 12000790, 12114015]
6. FOXO1: Ser322 [HPRD, KEA, NCI-PID, PhosphoSite, SIGNOR, phosphoELM; PMID 11980723, 11311120]; Ser325 [NCI-PID, SIGNOR; PMID 11980723]
7. LRP6: Thr1479 [NCI-PID, PhosphoSite, SIGNOR; PMID 16341016, 19107203, 19309792]
8. LYN: Ser13 [PhosphoSite, SIGNOR; PMID 33004926]
9. NFATC3: Thr204 [KEA; PMID 9630228]; Ser207 [KEA; PMID 9630228]; Thr210 [KEA; PMID 9630228]; Ser211 [KEA; PMID 9630228]; Ser215 [KEA; PMID 9630228]
10. PSEN2: Ser7 [KEA; PMID 8972483]; Ser9 [KEA; PMID 8972483]; Ser19 [KEA; PMID 8972483]
11. RELA: Ser536 [PhosphoSite]
12. SLC18A2: Ser511 [KEA; PMID 9045708]; Ser513 [KEA; PMID 9045708]
13. TP53: Thr18 [KEA, NCI-PID; PMID 10606744, 10673501, 10747897, 10951572, 11551930, 11709713, 11883897, 10734067]
14. YWHAQ: Ser232 [KEA; PMID 16045749, 17081983, 9360956, 98030561]